INPPL1: innate immunity interactions
Curated in InnateDB. Organism: Homo sapiens.

- INPPL1 interacts with Shc1 (physical association). anti tag coimmunoprecipitation, fibroblast, embryonic fibroblast cell line, PMID 17219406